Relations of Homo sapiens ALOX15 in HumanCyc, through Pathway Commons
Pathway Commons derived these pairs by rule from the database's reactions. Any PMIDs belong to those reactions, and may not test the pair.

ALOX15 catalyses a step that follows the step catalysed by ENPP2 [PMID 14998370, 27245907]; ESD [PMID 4436331, 8376607]; ETHE1 [PMID 8376607, 19136963, 23144459]; GDE1 [PMID 10760272, 27245907]; GSR [PMID 923580, 4448168, 8376607]; GSS [PMID 7646467, 8376607]; HAGH [PMID 8376607]; N6AMT1 [PMID 8376607, 21193388]; NAPEPLD [PMID 16527816, 27245907]; TRMT112 [PMID 8376607, 21193388]; TST [PMID 8376607, 25225291].
ALOX15 catalyses a step that precedes the step catalysed by GSR [PMID 923580, 4448168, 8376607].